Kinetic measurements of one enzymatic reaction
Saccharomyces cerevisiae: cyclin-dependent kinase (EC 2.7.11.22), PCL10 (P53124), PHO85 (P17157). Source: Substrate targeting of the yeast cyclin-dependent kinase Pho85p by the cyclin Pcl10p (PMID 10490639).
  - forward direction; activated by Pcl10p; rate law Michaelis-Menten; recombinant; 30 °C; Vmax/Km(Pho4-114) 1.433e-05 s^-1, Km(Pho4-114) 0.0014 M, concentration(Pcl10p) 2e-06 M, concentration(ATP) 5e-05 M, Vmax 2e-08 M s^-1, concentration(Pho4-114) 0 to 0.0025 M, concentration(unknown compound) 5e-08 M

Reaction: ATP + Pho4-114 <-> ADP + Pho4-114 phosphorylated (SABIO-RK)